Pathway figure: Metabolites involved in Glycolysis and Amino Acid Metabolism are Altered in Short Children Born Small for Gestational Age
Paper: Metabolites involved in Glycolysis and Amino Acid Metabolism are Altered in Short Children Born Small for Gestational Age. Philip G Murray, et al. Pediatr Res. 2016 Aug;80(2):299-305. PMC4939268, Figure 1
Possible Homo sapiens genes, matched automatically to the figure's text: TNF, HADH, PRODH, RPS6KA1, LPL

Caption: Nineteen metabolites were identified as differentially regulated between control and patient cells; these were used to define a network with inferred protein and metabolite interactions (Ingenuity Pathway Analysis Software [IPA]). Predicted activity in the network was calculated by derivation from the findings within the Ingenuity Knowledge Base (IKB) database between the unknown molecule and its known neighbours (Molecule Activity Predictor [MAP] in IPA). Purple highlight indicates involvement with insulin signalling (13/44).
